# C-X-C chemokine receptor type 2

Organism: Homo sapiens
Source: CORUM
Cell line: HEK293 cells
Purification: coimmunoprecipitation
Reference: PMID 12888558

The CXCR2 is a GPCR that is activated, among the others, by the chemokines CXCL8 (interleukin-8) and CXCL2 (growth-related gene product beta) to induce cell chemotaxis. CXCR2 forms oligomers when expressed in HEK cells and in native neuronal systems. The oligomer formation is independent of receptor activation by agonist. Receptor assembly occurs early in biosynthesis, before receptor glycosylation and independently of receptor activation. The region involved in receptor assembly comprises the TM3 and the adjacent extra- and intracellular regions (PMID: 12888558). The chemokine receptors CXCR1 and CXCR2 form homo- and heterodimers. Receptor expression and ligand activation were found to regulate the balance between these complexes, adapting the response to changes in the milieu. CXCL8, a ligand for both receptors, alters heterodimeric complexes, whereas it stabilizes homodimers and promotes receptor internalization (PMID: 19890050).

Subunits (1):
- CXCR2 (C-X-C motif chemokine receptor 2): C-X-C chemokine receptor type 2; 2 copies

Synonyms: CXCR2 homodimer
Functions: chemotaxis; G protein-coupled receptor signaling pathway; chemokine-mediated signaling pathway
